Possible Homo sapiens genes, matched automatically to the figure's text: AHR, EGFR, VEGFC

Caption: Gut microecological imbalance, barrier dysfunction, and intestinal lymphatic remodeling as initiators of gut–kidney crosstalk. Integration of the mechanisms of gut dysbiosis, barrier disruption, intestinal lymphatic remodeling, and downstream renal injury pathways. In IBD, gut microbiota dysbiosis and pro-inflammatory cytokines (TNF-α, IL-6, IL-1β) downregulate tight junction proteins (occludin, claudin-1, ZO-1), leading to increased intestinal permeability (“leaky gut”). This facilitates the translocation of harmful microbial metabolites (TMAO, IS, and PCS) into circulation. TMAO induces PANoptosis (apoptotic, pyroptotic, and necroptotic signaling), PERK-mediated unfolded protein response (UPR) leading to fibrosis, and NOX2-dependent oxidative stress. IS and PCS impair the Nrf2/Keap1 antioxidant pathway, activate AhR/NF-κB signaling, disrupt renal tubular transport via OAT1/OAT3, and impair mitochondrial function through the IRF1/DRP1 axis. Gut-derived mediators that reach the kidney activate multiple injurious pathways. The intestinal lymphatic system undergoes pathological remodeling, with increased lymph flow and altered lymph composition. IsoLG modifies apoAI to form IsoLG–apoAI, which activates lymphatic endothelial cells (LECs) and promotes VEGF- secretion by macrophages. These mediators, along with Th17 cells and pro-inflammatory cytokines, are efficiently shuttled into systemic circulation, bypassing hepatic first-pass metabolism. These mechanisms drive tubular cell damage, inflammation, and CKD progression. Abbreviations: AhR, aryl hydrocarbon receptor; apoAI, apolipoprotein AI; CKD, chronic kidney disease; DRP1, dynamin-related protein 1; IL, interleukin; IRF1, interferon regulatory factor 1; IS, indoxyl sulfate; IsoLG, isolevuglandin; LEC, lymphatic endothelial cell; NF-κB, nuclear factor κB; NOX2, NADPH oxidase 2; Nrf2, nuclear factor erythroid 2-related factor 2; OAT, organic anion transporter; PCS, p-cresyl sulfate; PERK, protein kinase R-like endoplasmic reticulum kinase; TMAO, trimethylamine N-oxide; TNF-α, tumor necrosis factor α; UPR, unfolded protein response; VEGF-C, vascular endothelial growth factor C; ZO-1, zonula occludens-1
Paper: Inflammatory bowel disease and renal disorders: from clinical associations to shared mechanisms and management strategies. Shi Zheng, et al. Front Immunol. 2026 Apr 29;17(NA). PMC13168085, F3
Pathway figure: Gut microecological imbalance, barrier dysfunction, and intestinal lymphatic remodeling as initiators of gut–kidney crosstalk
